formononetin biosynthesis

Organisms with evidence: Glycine max, Glycyrrhiza echinata, Lotus japonicus
Source: MetaCyc

Identifier: PWY-2321
Pathway class: Isoflavonoid Phytoalexin Biosynthesis; Isoflavonoid Biosynthesis
Part of: superpathway of pterocarpan biosynthesis (via formononetin)
Linked pathways: 2,4',7-trihydroxyisoflavanone -> isoflavonoid biosynthesis I; daidzein -> (-)-glycinol biosynthesis; formononetin -> formononetin conjugates interconversion -> (-)-maackiain biosynthesis -> (-)-medicarpin biosynthesis
Expected taxonomic range: Fabaceae

Steps:
1. 2,4',7-trihydroxyisoflavanone => daidzein + H2O (EC 4.2.1.105; RXN-3284)
   enzyme: 2-hydroxyisoflavanone dehydratase, gene not recorded
   enzyme: 2,7,4-trihydroxyisoflavanone hydro-lyase (daidzein-forming), gene not recorded (protein 2-hydroxyisoflavanone dehydratase); inhibited by p-chloromercuriphenylsulfonate, (R,R)-2,3-butanediol
   enzyme: 2,7,4-trihydroxyisoflavanone hydro-lyase (daidzein-forming) [Glycine max], encoded by HIDH
2. S-adenosyl-L-methionine + 2,4',7-trihydroxyisoflavanone => H+ + (2R,3S)-2,7-dihydroxy-4'-methoxyisoflavanone + S-adenosyl-L-homocysteine (EC 2.1.1.212; RXN-3624)
   enzyme: 2,7,4'-trihydroxyisoflavanone-4'-O-methyltransferase, gene not recorded
   enzyme: 2,7,4'-trihydroxyisoflavanone-4'-O-methyltransferase [Glycyrrhiza echinata], encoded by HI4'OMT
   enzyme: 2,7,4'-trihydroxyisoflavanone-4'-O-methyltransferase [Lotus japonicus], encoded by HI4'OMT
3. (2R,3S)-2,7-dihydroxy-4'-methoxyisoflavanone => formononetin + H2O (RXN-3625)
   enzyme: 2,7-dihydroxy-4'-methoxyisoflavanone dehydratase, gene not recorded
   enzyme: 2,7-dihydroxy-4'-methoxyisoflavanone dehydratase [Glycyrrhiza echinata], encoded by HIDM
4. S-adenosyl-L-methionine + daidzein => H+ + formononetin + S-adenosyl-L-homocysteine (EC 2.1.1.46; RXN-3542)
   enzyme: isoflavone-4'-O-methyltransferase, gene not recorded; activated by p-chloromercuribenzoate (allosteric); inhibited by S-adenosyl-L-homocysteine (noncompetitive)
   follows step 1

Genes (3): HIDH, HI4'OMT, HIDM
